gcvB
Escherichia coli K-12 MG1655, RegulonDB 14.5

Location: 2942696-2942901, forward strand
Promoter sequences: the transcription start is the capital letter

Genes in order:
1. gcvB (b4443): small regulatory RNA GcvB

Transcription units:
- gcvB, from promoter gcvBp (sigma70), start 0 from gcvB, sequence aatctgagccattataaattgtccgttgagcttctaccagcaaatacctatagtggcggcActtcctgagccggaacgaaa; activated by GcvA. Strong evidence, PMID 10972807, 11448770, 31540875, 31063124.
